# compound 10d [PMID: 34855388]
Type: synthetic organic

Targets:
- RXFP3 [RXFP3] (agonist; pEC50 8.5; human; PMID 34855388)
- RXFP3 [RXFP3] (agonist; pKi 7.2; human; PMID 34855388)
- RXFP4 [RXFP4] (agonist; pEC50 8.6; human; PMID 34855388)